p38 MAPK isoforms for drug resistance
Characterization of p38 MAPK isoforms for drug resistance study using systems biology approach. Huiming Peng, et al. Bioinformatics. 2014 Jul 1;30(13):1899-1907. PMC4071201, F2

The description of the proposed MFG algorithm. (A) The flowchart of the algorithm consisting of four steps: ODE modeling, initialization, MFG and refinement. (B) HFPN of the MM-specific signaling pathway. (C) The decomposed signaling pathway consisting of 16 components (or modules) labeled with Arabic numbers. (D)-(E) The decomposed two subpathways. (F) An example of Petri net transformed to factor graph presented in (G)

Automatic matches of the figure's words to Homo sapiens gene names (unchecked): IRS1, SHE, MTOR, RAI1, PDK1, BAX, PC
